Peptidoglycan Metabolism in Streptomyces coelicolor A3(2)
Subsystem of Sco-GEM, a genome-scale metabolic model of Streptomyces coelicolor A3(2). It holds 1 reaction and 1 gene.
The model file names no subsystems; reactions are grouped by the subsystem or pathway that their identifiers have in BiGG, VMH, KEGG or MetaCyc, so a group may be only a fragment of its pathway.

- ATP + L-Lysine + UDP-N-acetylmuramoyl-L-alanyl-D-glutamate → ADP + H+ + Phosphate + UDP-N-acetyl-alpha-D-muramoyl-L-alanyl-gamma-D-glutamyl-L-lysine in the cytoplasm. UDP-N-acetylmuramoyl-L-alanyl-D-glutamate--lysine ligase;UDP-N-acetylmuramoyl-L-alanyl-D-glutamate--L-lysine ligase (EC 6.3.2.7), encoded by murE [SCO2089].